Organism: Homo sapiens

Regulation collected from pathway and interaction resources:
1. ATM (Serine-protein kinase ATM) acts on [this gene product] [SPIKE; PMID 17525332]
2. Signalling regulators without a cited paper, each acts on [this gene product]: CDK2 [HPRD, PhosphoSite, iPTMnet, phosphoELM]
3. AR (Androgen receptor) regulates transcription of [this gene product] [HTRIdb; PMID 20610535]
4. Phosphorylation at Thr219 by CDK2 [HPRD, PhosphoSite, phosphoELM]
5. Phosphorylation at Thr220 by CDK2 [HPRD, PhosphoSite, phosphoELM]
6. Binding partners, no direction known: DDX6 [HINT, IntAct; PMID 26184334, 33961781, 35271311]; EFEMP2 [HuRI, IntAct; PMID 25416956, 32296183]; FBLN5 [HINT, HuRI, IntAct; PMID 33961781, 21653829, 32296183]; FMR1 [DIP, HINT, HPRD, Lit-BM-17; PMID 16407062, 12837692, 32525608]; G3BP2 [HINT, HuRI, IntAct; PMID 19615732, 33961781, 35271311, 32296183]; GRN [HuRI, IntAct; PMID 21653829, 32296183, 32814053]; KRTAP10-5 [HuRI, IntAct; PMID 25416956, 32296183]; KRTAP10-7 [HuRI, IntAct; PMID 25416956, 32296183]; KRTAP10-8 [HuRI, IntAct; PMID 25416956, 32296183]; KRTAP10-9 [HuRI, IntAct; PMID 25416956, 32296183]; KRTAP3-2 [HuRI, IntAct; PMID 25416956, 32296183]; KRTAP4-11 [HuRI, IntAct; PMID 25416956, 32296183]; KRTAP4-12 [HuRI, IntAct; PMID 25416956, 32296183]; KRTAP4-2 [HuRI, IntAct; PMID 25416956, 32296183]; KRTAP5-6 [HuRI, IntAct; PMID 25416956, 32296183]; KRTAP9-2 [HuRI, IntAct; PMID 25416956, 32296183]; MDFI [HINT, HuRI, IntAct; PMID 33961781, 32296183]; VWCE [HINT, IntAct; PMID 33961781, 21653829]

Intercellular roles and location: intracellular

Target: NUFIP2
Identifier: Q7Z417
Protein name: FMR1-interacting protein NUFIP2